Curated chemical-gene interactions, Comparative Toxicogenomics Database
Organism: Homo sapiens

Effects on cell and tissue processes:
- the compound results in decreased regulation of blood pressure, in Blood Vessels (PMID 11910306, 1971161)

Compound: Trimethaphan (MeSH D014294)
